Organism: Mammalia
Source: CORUM
Purification: coimmunoprecipitation
Reference: PMID 15262978

Subunits (2):
- Axin1: Axin-1
- DIXDC1: Dixin

Complex: CCD1-Axin complex
Ccd1 drastically inhibits JNK activation both by Axin and by Dvl.
Functions: JNK cascade
